A KEGG ortholog group

## Pathways
  Nonribosomal peptide structures (map01054)

This ortholog is colibactin biosynthesis polyketide synthase.
KEGG ortholog K26576
Symbol: clbO
